Pathway figure: Metacore analysis of leading edge genes
Paper: Fish oil supplementation induces expression of genes related to cell cycle, endoplasmic reticulum stress and apoptosis in peripheral blood mononuclear cells: a transcriptomic approach. M C W Myhrstad, et al. J Intern Med. 2014 Nov;276(5):498-511. PMC4263263, Fig 2
Text mining of the figure suggests these Homo sapiens genes: PLK1, APC, CDC20, SKP2

Caption: Metacore analysis of leading edge genes. The pathway map showing the role of APC in cell cycle regulation, identified with the Metacore (GeneGo) pathway tool, among the leading edge genes from gene set enrichment analyses using the gene set collection C2 cgp. The leading edge genes were found to be upregulated after intake of fish oil (FO) compared with high oleic sunflower oil (HOSO). The experimental data are shown on the maps as ‘thermometer-like’ figures. Upward thermometers (red) indicate upregulated gene transcripts in the FO group and downward thermometers (blue) indicate downregulated expression levels of the genes in the HOSO group. Further explanations are provided at http://pathwaymaps.com/pdf/MC_legend.pdf. cgp, chemical and genetic perturbations. APC, anaphase-promoting complex.
